Regulon: GlvR regulon
Organism: Bacillus amyloliquefaciens FZB42
Source: RegPrecise 3
Regulator type: Transcription factor
Regulation mode: activator
Size: 3 genes in 1 operons
Method: comparative genomics reconstruction; positions are relative to the first gene's start codon
Biological process: Maltose utilization
Effector: Maltose-6-phosphate
Regulator family: RpiR
Regulator locus tag: RBAM_008370
Regulog: GlvR - Bacillales

Regulated operons:
Operon glvA-glvR-glvC
  Site: GGGAACTTTCCCGCTTTTTGAGAAAAA at -129 (score 7.7)
  glvA (RBAM_008360): Maltose-6'-phosphate glucosidase (EC 3.2.1.122)
  glvR (RBAM_008370): Transcriptional activator of maltose utilization, RpiR family
  glvC (RBAM_008380): PTS system, maltose-specific IIC component (EC 2.7.1.69) / PTS system, maltose-specific IIB component (EC 2.7.1.69)
